A KEGG ortholog group

[Functional classification]
  KEGG Orthology (KO) > Brite Hierarchies > Protein families: genetic information processing > Chromosome and associated proteins
  Enzymes > 3. Hydrolases > 3.5  Acting on carbon-nitrogen bonds, other than peptide bonds > 3.5.1  In linear amides > 3.5.1.98  histone deacetylase
  Chromosome and associated proteins > Eukaryotic type > Histone modification proteins > HDACs (histone deacetylases) > Class I HDACs

The ortholog described above: histone deacetylase HOS1
KEGG ortholog K11482
Symbol: HOS1
EC: 3.5.1.98

[Genes in model organisms]
  Saccharomyces cerevisiae (budding yeast): HOS1

[Cross-references]
  GO: 0004407

[References]
  Xiong B et al. Hos1 is a lysine deacetylase for the Smc3 subunit of cohesin. Curr Biol 20:1660-5 (2010) doi:10.1016/j.cub.2010.08.019
